ILT1 (SGD:S000002497)
GO-CAM causal activity model. Organism: Saccharomyces cerevisiae S288C.

Annotated activities:
- ILT1 has no recorded biological process [GO_REF:0000015]
- ILT1 has no recorded molecular function [GO_REF:0000015]
Other statements:
- ILT1 (located in plasma membrane) [PMID 30045857]